Curated lipid reactions of one Caenorhabditis elegans enzyme (SwissLipids):

- H2O + ATP + 1,2-diacyl-sn-glycero-3-phospho-L-serine => ADP + 1,2-diacyl-sn-glycero-3-phospho-L-serine + H+ + phosphate [RHEA:38568]

This is tat-1 (Phospholipid-transporting ATPase tat-1, Q9U280), Caenorhabditis elegans.